3,4-dihydroxy-L-phenylalanine:oxygen oxidoreductase (deaminating)
KEGG reaction R08920

Equation
2 3,4-Dihydroxy-L-phenylalanine + Oxygen <=> 2 3-(3,4-Dihydroxyphenyl)pyruvate + 2 Ammonia

Compounds
  Oxygen (C00007, O2)
  Ammonia (C00014, NH3)
  3,4-Dihydroxy-L-phenylalanine (C00355, C9H11NO4)
  3-(3,4-Dihydroxyphenyl)pyruvate (C04045, C9H8O5)

Substrate-product pairs
  3,4-Dihydroxy-L-phenylalanine / 3-(3,4-Dihydroxyphenyl)pyruvate (RC00006)

Pathways
  Tyrosine metabolism (map00350)
  Metabolic pathways (map01100)

Enzymes
  3,4-dihydroxyphenylalanine oxidative deaminase (EC 1.13.12.15)

Cross-references
  RHEA: 25883
